MNL2 (SGD:S000004047)
Organism: Saccharomyces cerevisiae S288C
Type: Gene Ontology causal activity model

Annotated activities:
- MNL2 acts in ERAD pathway [genetic interaction: PMID 21971548]
- MNL2 has no recorded molecular function [no data found: GO_REF:0000015]
Other statements:
- MNL2 (located in endoplasmic reticulum) [direct assay: PMID 21971548]